Organism: Anaeromyxobacter sp. (strain K)

Sub-pathway: L-histidine from 5-phospho-alpha-D-ribose 1-diphosphate
Step 1 of 9: ATP phosphoribosyltransferase, gene hisG (AnaeK_0391), UniProt B4UAY5, EC 2.4.2.17
  1-(5-phospho-beta-D-ribosyl)-ATP + diphosphate = 5-phospho-alpha-D-ribose 1-diphosphate + ATP [RHEA:18473]
  Location: Cytoplasm
  Evidence for the pathway: by sequence model
Step 1 of 9: ATP phosphoribosyltransferase regulatory subunit, gene hisZ (AnaeK_2599), UniProt B4UGX0
  Location: Cytoplasm
  Function: Required for the first step of histidine biosynthesis. May allow the feedback regulation of ATP phosphoribosyltransferase activity by histidine.
  Evidence for the pathway: by sequence model
Step 4 of 9: 1-(5-phosphoribosyl)-5-[(5-phosphoribosylamino)methylideneamino] imidazole-4-carboxamide isomerase, gene hisA (AnaeK_0751), UniProt B4UDJ9, EC 5.3.1.16
  1-(5-phospho-beta-D-ribosyl)-5-[(5-phospho-beta-D-ribosylamino)methylideneamino]imidazole-4-carboxamide = 5-[(5-phospho-1-deoxy-D-ribulos-1-ylimino)methylamino]-1-(5-phospho-beta-D-ribosyl)imidazole-4-carboxamide [RHEA:15469]
  Location: Cytoplasm
  Evidence for the pathway: by sequence model
Step 6 of 9: Imidazoleglycerol-phosphate dehydratase, gene hisB (AnaeK_0749), UniProt B4UDJ7, EC 4.2.1.19
  D-erythro-1-(imidazol-4-yl)glycerol 3-phosphate = 3-(imidazol-4-yl)-2-oxopropyl phosphate + H2O [RHEA:11040]
  Location: Cytoplasm
  Evidence for the pathway: by sequence model

Pathway: L-histidine biosynthesis (amino-acid biosynthesis) in Anaeromyxobacter sp. (strain K).
